DOX-induced cardiotoxicity in cardiomyocytes
Mitophagy in Doxorubicin-Induced Cardiotoxicity: Insights into Molecular Biology and Novel Therapeutic Strategies. Heng Zhang, et al. Biomolecules. 2024 Dec;14(12). PMC11674137, F1

Overview of DOX-induced cardiotoxicity in cardiomyocytes. DOX treatment initiates a complex interplay of multi-focal signaling pathways that play critical roles in cellular responses. The HMGB1/TLRs/NF-κB signaling pathway is activated, leading to enhanced inflammatory responses, while the NOX/Nrf2/HO-1/ROS pathway contributes to oxidative stress by generating reactive oxygen species. Additionally, the AMPK/P53 pathway can induce cell cycle arrest and apoptosis, and the PI3K/AKT/STAT3 pathway is involved in survival signaling. Collectively, these interconnected events result in oxidative stress, mitochondrial DNA dysfunction, increased inflammation, and several forms of cell death, including apoptosis, necrosis, and autosis, ultimately impacting tissue homeostasis and function

Text mining of the figure suggests these Homo sapiens genes: HMGB1, TLR2, TLR9, ERBB2, STAT3
